Pathway figure: The function of SAMMSON in different cancers
Paper: The oncogenic role of SAMMSON lncRNA in tumorigenesis: A comprehensive review with especial focus on melanoma. Majid Ghasemian, et al. J Cell Mol Med. 2023 Dec;27(24):e202009045. PMC10746942, F2
Possible Homo sapiens genes, matched automatically to the figure's text: EZH2, SAMMSON, MIR622, ME3, CTNNBIP1, SP1

Caption: A schematic representation of the function of SAMMSON in different cancers. SAMMSON, by promoting Wnt activation, and sponging miR‐9‐3p increases hepatocellular carcinoma. In breast cancer, SAMMSON promotes tumour progression via facilitation of epigenetic modulations. SAMMSON, by sponging miRNAs affects different aspects of tumour behaviour. On the contrary, silencing of SAMMSON inhibits the production of ROS, and reduces drug resistance, which results in inhibiting the growth of cancer cells. In glioblastoma, SAMMSON via the activation of PI3K/Akt signalling pathway and sponging of miR‐622 effects EMT process and cell proliferation. Also in PTC, SAMMSON can interact with p300 and promotes the expression levels of SP1 as a transcription factor. TCF/LEF: T‐cell factor/lymphoid enhancer factor, EMT: Epithelial‐mesenchymal transition, Me: Methylation, SP1: A transcription factor, PTC: Papillary thyroid cancer, ROS: Reactive oxygen species.
